NmlR regulon
Bradyrhizobium sp. BTAi1, RegPrecise 3

Biological process: Carbonyl stress response
Effector: Diamide
Regulator family: MerR
Regulator locus tag: BBta_0836
Regulog: NmlR - Rhizobiales
Regulator type: Transcription factor
Regulation mode: activator
Size: 2 genes in 1 operons
Method: comparative genomics reconstruction; positions are relative to the first gene's start codon

Regulated operons:
- nmlR-pcaC. Site: CTTAGAGCGCGCTCGAAC at -57 (score 5.3). Genes: nmlR (BBta_0836): Carbonyl stress transcriptional regulator, MerR family; pcaC (BBta_0837): 4-carboxymuconolactone decarboxylase (EC 4.1.1.44).
